Caption: Forward genetic approach begins with strain-specific quantitative trait. Linkage analysis identifies quantitative trait loci (QTL) that are responsible for the trait. Generation of congenic mouse strains in which the QTL are exchanged between parental strain will facilitate the confirmation of QTL and their functional effect. Gene expression profiles will identify the underlying quantitative train genes (QTGs). The regulatory role of QTGs in quantitative trait needs to be further confirmed by gain or loss of gene function. By following this pathway, our study identified Chr5 and underlying Slit2 as QTG that accounts for the natural variation in HSC number between C57BL/6 (B6) and DBA2 (D2) mouse strains. Slit2 expression level positively correlates with HSC number. Slit2 level is lower in B6 mice that have less HSC number whereas its level is higher in D2 mice that have more HSCs. Ectopic expression of Slit2 leads to the increased HSC number and function in B6 mice, further confirming Slit2 as a positive regulator of HSCs.
Paper: Quantitative trait gene Slit2 positively regulates murine hematopoietic stem cell numbers. Amanda Waterstrat, et al. Sci Rep. 2016;6:31412. PMC4977545, F6
Pathway figure: Quantitative trait gene Slit2 positively regulates murine hematopoietic stem cell numbers
